Pathway: L-proline biosynthesis
Organism: Francisella philomiragia subsp. philomiragia (strain ATCC 25017 / CCUG 19701 / FSC 153 / O#319-036)

Class: Amino-acid biosynthesis

Sub-pathway: L-glutamate 5-semialdehyde from L-glutamate
Step 2 of 2: Gamma-glutamyl phosphate reductase, gene proA (Fphi_0608), UniProt B0U111, EC 1.2.1.41
  L-glutamate 5-semialdehyde + phosphate + NADP(+) = L-glutamyl 5-phosphate + NADPH + H(+) [RHEA:19541]
  Location: Cytoplasm
  Function: Catalyzes the NADPH-dependent reduction of L-glutamate 5-phosphate into L-glutamate 5-semialdehyde and phosphate. The product spontaneously undergoes cyclization to form 1-pyrroline-5-carboxylate.
  Evidence for the pathway: by sequence model
